BE306Group4_Proj6_Prob3 (Virtual Cell model, repository virtualcell/vcdb)

cloned from 'Fodgkin-Fuxley' owned by user CDunn
cloned from 'Hodgkin-Huxley' owned by user CompCell
Models electrical behavior of the squid giant axon.  Used to demonstrate interacting ion channels.  Described in 2.5.

Compartments: Cytosol; Extracellular; PlasmaMembrane

Species
- K [Extracellular]: symbol K_Ext; initial 20000
- K Channel N Gate (Closed): symbol n_c; in PlasmaMembrane; initial 0.683
- Na [Extracellular]: symbol Na_Ext; initial 437000
- Na Channel M Gate (Open): symbol m_o; in PlasmaMembrane; initial 0.052
- Na [Cytosol]: symbol Na_Cyt; initial 50000
- K Channel N Gate (Open): symbol n_o; in PlasmaMembrane; initial 0.317
- K [Cytosol]: symbol K_Cyt; initial 397000
- Na Channel H Gate (Open): symbol h_o; in PlasmaMembrane; initial 0.596
- Na Channel M Gate (Closed): symbol m_c; in PlasmaMembrane; initial 0.948
- Na Channel H Gate (Closed): symbol h_c; in PlasmaMembrane; initial 0.404

Reactions
1. n_gate_reaction: K Channel N Gate (Closed) <=> K Channel N Gate (Open)
   rate = - ((n_o - ninf) / taun)
   with ninf = (10.0 * taun * (55.0 + V) / (1.0 - exp( - (0.1 * (55.0 + V))))) molecules.um-2, taun = (1.0 / ((10.0 * (55.0 + V) / (1.0 - exp( - (0.1 * (55.0 + V))))) + (125.0 * exp( - (0.0125 * (65.0 + V)))))) s
   in PlasmaMembrane
2. m gate reaction: Na Channel M Gate (Closed) <=> Na Channel M Gate (Open)
   rate = - ((m_o - minf) / taum)
   with taum = (1.0 / ((100.0 * (40.0 + V) / (1.0 - exp( - (0.1 * (40.0 + V))))) + (4000.0 * exp( - (0.05555555555555555 * (65.0 + V)))))) s, minf = (100.0 * taum * (40.0 + V) / (1.0 - exp( - (0.1 * (40.0 + V))))) molecules.um-2
   in PlasmaMembrane
3. h_gate_reaction: Na Channel H Gate (Closed) <=> Na Channel H Gate (Open)
   rate = - ((h_o - hinf) / tauh)
   with tauh = (1.0 / ((70.0 * exp( - (0.05 * (65.0 + V)))) + (1000.0 / (1.0 + exp( - (0.1 * (35.0 + V))))))) s, hinf = (70.0 * exp( - (0.05 * (65.0 + V))) * tauh) molecules.um-2
   in PlasmaMembrane
4. Leak Current
   rate = ((I / (carrierValence * _F_)) * unitFactor)
   with carrierValence = 1 1, unitFactor = (1.0E9 / 1.0) uM.um3.C.s-1.pA-1.mol-1, gL = 0.003 nS.um-2, VL = -54.4 mV
   in PlasmaMembrane
5. Na Current: Na [Extracellular] <=> Na [Cytosol]
   modifiers: Na Channel M Gate (Open), Na Channel H Gate (Open)
   rate = ((I / (carrierValence * _F_)) * unitFactor)
   with carrierValence = 1 1, unitFactor = (1.0E9 / 1.0) uM.um3.C.s-1.pA-1.mol-1, VNa = 50 mV, gNa = 1.2 1.0E-45 s3.A2.m4.item-4.kg-1
   in PlasmaMembrane
6. K Current: K [Extracellular] <=> K [Cytosol]
   modifier: K Channel N Gate (Open)
   rate = ((I / (carrierValence * _F_)) * unitFactor)
   with carrierValence = 1 1, unitFactor = (1.0E9 / 1.0) uM.um3.C.s-1.pA-1.mol-1, gK = 0.36 1.0E-45 s3.A2.m4.item-4.kg-1, VK = -77 mV
   in PlasmaMembrane